One subsystem of Published model iRS1563, a genome-scale metabolic model of Zea mays: 35 reactions and 89 genes.
The model file names no subsystems; reactions are grouped by the subsystem or pathway that their identifiers have in BiGG, VMH, KEGG or MetaCyc, so a group may be only a fragment of its pathway.

1. Malonyl-CoA:4-Coumaroyl-CoA malonyltransferase(cyclizing)
   59 H+ + 31 Malonyl-CoA + 27 p-Coumaroyl-CoA -> 58 CoA + 21 CO2 + 21 Naringenin chalcone  (cytoplasm)

2. flavonoid,NADPH:oxygen oxidoreductase (3'-hydroxylating);", 'flavanone,NADPH:oxygen oxidoreductase
   NADPH + Oxygen + H+ + Naringenin <-> H2O + NADP+ + Eriodictyol  (cytoplasm)
   Genes: GRMZM2G060659 and LOC103654087 [GRMZM2G045171]

3. flavanone,2-oxoglutarate:oxygen oxidoreductase (3-hydroxylating)
   Oxygen + 2-Oxoglutarate + Eriodictyol -> CO2 + Succinate + Taxifolin  (cytoplasm)
   Genes: LOC100282199 [GRMZM2G164562]

4. dihydroflavonol,2-oxoglutarate:oxygen oxidoreductase
   Oxygen + 2-Oxoglutarate + Taxifolin -> H2O + CO2 + Succinate + Quercetin  (cytoplasm)
   Genes: LOC103630362 [GRMZM2G133082]

5. leucocyanidin:NADP+ 4-oxidoreductase
   NADPH + H+ + Taxifolin -> NADP+ + Leucocyanidin  (cytoplasm)

6. leucocyanidin,2-oxoglutarate:oxygen oxidoreductase
   Oxygen + 2-Oxoglutarate + Leucocyanidin -> H2O + CO2 + Succinate + 3 H+ + Cyanidin  (cytoplasm)
   Genes: LOC100283562 [GRMZM2G069758]

7. flavan-3-ol:NADP+ oxidoreductase
   NADPH + 4 H+ + Cyanidin -> NADP+ + (-)-Epicatechin  (cytoplasm)
   Genes: (LOC100193894 [GRMZM2G397055] and LOC542363 [GRMZM2G442658]) or LOC100193894 [GRMZM2G397055] or LOC100383565 [GRMZM2G152975] or LOC100193894 [GRMZM2G397055] or (GRMZM2G379044 and LOC100272357 [GRMZM2G152981])

8. flavanone,NADPH:oxygen oxidoreductase
   NADPH + Oxygen + H+ + Eriodictyol <-> H2O + NADP+ + Pentahydroxyflavanone  (cytoplasm)
   Genes: LOC103649956 [GRMZM2G172956] and GRMZM2G119241

9. flavanone,2-oxoglutarate:oxygen oxidoreductase (3-hydroxylating)
   Oxygen + 2-Oxoglutarate + Pentahydroxyflavanone -> CO2 + Succinate + Dihydromyricetin  (cytoplasm)
   Genes: GRMZM2G042269

10. leucodelphinidin:NADP+ 4-oxidoreductase
   NADPH + H+ + Dihydromyricetin -> NADP+ + Leucodelphinidin  (cytoplasm)
   Genes: LOC100191791 [GRMZM2G154828]

11. leucocyanidin,2-oxoglutarate:oxygen oxidoreductase
   28 Oxygen + 28 2-Oxoglutarate + 32 Leucodelphinidin -> 28 H2O + 28 CO2 + 43 Succinate + 80 H+ + 28 Delphinidin  (cytoplasm)
   Genes: LOC100191791 [GRMZM2G154828]

12. flavan-3-ol:NADP+ oxidoreductase
   NADPH + 4 H+ + Delphinidin -> NADP+ + (-)-Epigallocatechin  (cytoplasm)
   Genes: LOC100191565 [GRMZM2G110932]

13. dihydroflavonol,2-oxoglutarate:oxygen oxidoreductase
   Oxygen + 2-Oxoglutarate + Dihydromyricetin -> H2O + CO2 + Succinate + H+ + Myricetin  (cytoplasm)
   Genes: LOC100382426 [GRMZM2G023798]

14. flavanone,2-oxoglutarate:oxygen oxidoreductase (3-hydroxylating)
   Oxygen + 2-Oxoglutarate + Naringenin -> CO2 + Succinate + Dihydrokaempferol  (cytoplasm)
   Genes: LOC606449 [GRMZM2G068665]

15. dihydroflavonol,2-oxoglutarate:oxygen oxidoreductase
   Oxygen + 2-Oxoglutarate + Dihydrokaempferol -> H2O + CO2 + Succinate + H+ + Kaempferol  (cytoplasm)
   Genes: AC155376.2_FG [AC155376_DOT_2_FG]

16. flavonoid,NADPH:oxygen oxidoreductase (3'-hydroxylating)
   NADPH + Oxygen + H+ + Kaempferol -> H2O + NADP+ + Quercetin  (cytoplasm)
   Genes: GRMZM2G377609

17. flavanone lyase (decyclizing)
   Naringenin -> Naringenin chalcone  (cytoplasm)
   Genes: LOC606449 [GRMZM2G068665]

18. leucocyanidin,2-oxoglutarate:oxygen oxidoreductase
   Oxygen + 2-Oxoglutarate + cis-3,4-Leucopelargonidin -> H2O + CO2 + Succinate + 3 H+ + Pelargonidin  (cytoplasm)

19. flavan-3-ol:NADP+ oxidoreductase
   NADPH + 4 H+ + Pelargonidin -> NADP+ + (-)-Epiafzelechin  (cytoplasm)

20. flavonoid,NADPH:oxygen oxidoreductase (3'-hydroxylating)
   NADPH + Oxygen + H+ + Apigenin -> H2O + NADP+ + Luteolin  (cytoplasm)
   Genes: LOC542745 [GRMZM2G105604]

21. malonyl-CoA:4-coumaroyl-CoA malonyltransferase (cyclizing, reducing)
   21 NADPH + 80 H+ + 31 Malonyl-CoA + 27 p-Coumaroyl-CoA -> 21 H2O + 21 NADP+ + 58 CoA + 21 CO2 + 21 Isoliquiritigenin  (cytoplasm)
   Genes: LOC110599587 [GRMZM2G032282]

22. flavanone lyase (decyclizing)
   Isoliquiritigenin <-> Liquiritigenin  (cytoplasm)
   Genes: LOC100191523 [GRMZM2G113873]

23. flavanone,2-oxoglutarate:oxygen oxidoreductase (3-hydroxylating)
   Oxygen + 2-Oxoglutarate + Liquiritigenin -> CO2 + Succinate + Garbanzol  (cytoplasm)
   Genes: LOC103646265 [GRMZM2G075145]

24. flavonoid,NADPH:oxygen oxidoreductase (3'-hydroxylating)
   NADPH + Oxygen + H+ + Garbanzol -> H2O + NADP+ + Fustin  (cytoplasm)
   Genes: LOC103650090 [GRMZM2G142836]

25. 5-deoxyleucocyanidin:NADP+ 4-oxidoreductase
   NADPH + H+ + Fustin -> NADP+ + Fisetinidol-4beta-ol  (cytoplasm)
   Genes: LOC103632256 [GRMZM2G007486] and GRMZM2G057329 and LOC100285758 [GRMZM2G153991] and LOC100282031 [GRMZM2G115757] and LOC100281228 [GRMZM2G031204] and GRMZM2G118687 and LOC100381373 [GRMZM2G397044] and LOC100282887 [GRMZM2G076544] and LOC103629299 [GRMZM2G087570] and LOC100286056 [GRMZM2G048277] and LOC100283115 [GRMZM2G170397] and GRMZM2G094100 and LOC100216940 [GRMZM2G146190] and LOC100283417 [GRMZM2G096585] and LOC100285117 [GRMZM2G336858] and LOC542519 [GRMZM2G015784] and LOC100383555 [GRMZM2G329306] and LOC100281841 [GRMZM2G095333] and LOC100284136 [GRMZM2G084547] and LOC103641695 [GRMZM2G024811] and GRMZM2G357667

26. flavonoid,NADPH:oxygen oxidoreductase (3'-hydroxylating)
   NADPH + Oxygen + H+ + Liquiritigenin -> H2O + NADP+ + Butin  (cytoplasm)
   Genes: LOC100127010 [GRMZM2G345717] or LOC100127010 [GRMZM2G345717]

27. flavanone,2-oxoglutarate:oxygen oxidoreductase (3-hydroxylating)
   Oxygen + 2-Oxoglutarate + Butin -> CO2 + Succinate + Fustin  (cytoplasm)
   Genes: LOC103646265 [GRMZM2G075145]

28. malonyl-CoA:cinnamoyl-CoA malonyltransferase (cyclizing)
   35 H+ + 19 Malonyl-CoA + 15 Cinnamoyl-CoA -> 34 CoA + 12 CO2 + 12 Pinocembrin chalcone  (cytoplasm)
   Genes: (LOC100191513 [GRMZM2G088689] and LOC100273293 [GRMZM2G037614] and LOC100273293 [GRMZM2G037614] and LOC100191513 [GRMZM2G088689]) or LOC100191513 [GRMZM2G088689]

29. flavanone lyase (decyclizing)
   Pinocembrin chalcone -> Pinocembrin  (cytoplasm)
   Genes: LOC103654297 [GRMZM2G103281]

30. flavanone,2-oxoglutarate:oxygen oxidoreductase (3-hydroxylating)
   Oxygen + 2-Oxoglutarate + Pinocembrin -> CO2 + Succinate + Pinobanksin  (cytoplasm)
   Genes: LOC103646265 [GRMZM2G075145]

31. dihydroflavonol,2-oxoglutarate:oxygen oxidoreductase
   Oxygen + 2-Oxoglutarate + Pinobanksin -> H2O + CO2 + Succinate + Galangin  (cytoplasm)
   Genes: LOC100280338 [GRMZM2G430680] or LOC103651634 [GRMZM2G021422] or LOC103627780 [GRMZM2G404762] or LOC103627780 [GRMZM2G404762] or LOC100282615 [GRMZM2G051262] or GRMZM2G068378 or LOC100282635 [GRMZM2G068710] or LOC103627780 [GRMZM2G404762] or LOC100280338 [GRMZM2G430680] or LOC103627780 [GRMZM2G404762] or LOC103627780 [GRMZM2G404762] or LOC103627568 [GRMZM2G075265] or LOC100382408 [GRMZM2G130046] or LOC100382408 [GRMZM2G130046] or LOC100192061 [GRMZM2G100652] or LOC100384825 [GRMZM2G056036] or LOC100192477 [GRMZM2G000937] or LOC100193858 [GRMZM2G048762] or LOC100278369 [GRMZM2G023884]

32. malonyl-CoA:caffeoyl-CoA malonyltransferase (cyclizing)
   8 H+ + 4 Malonyl-CoA + 4 Caffeoyl-CoA -> 8 CoA + 3 CO2 + 3 Eriodictyol chalcone  (cytoplasm)
   Genes: AC205502.4_FG003 [AC205502_DOT_4_FG003] and LOC100283840 [GRMZM2G143499]

33. malonyl-CoA:feruloyl-CoA malonyltransferase (cyclizing)
   49 H+ + 29 Malonyl-CoA + 27 Feruloyl-CoA -> 56 CoA + 21 CO2 + 21 Homoeriodictyol chalcone  (cytoplasm)
   Genes: ACG46729

34. flavanone lyase (decyclizing)
   Butein -> Butin  (cytoplasm)
   Genes: LOC103646265 [GRMZM2G075145]

35. 5-deoxyleucopelargonidin:NADP+ 4-oxidoreductase
   NADP+ + 5-Deoxyleucopelargonidin -> NADPH + H+ + Garbanzol  (cytoplasm)
   Genes: (LOC100501810 [GRMZM2G062151] or AC209987.4_FG002 [AC209987_DOT_4_FG002] or LOC103635008 [GRMZM2G075161] or LOC100194166 [GRMZM2G159353] or LOC100194166 [GRMZM2G159353] or LOC103636404 [GRMZM2G470442] or LOC103635008 [GRMZM2G075161] or LOC100384722 [GRMZM2G143235] or LOC100194166 [GRMZM2G159353] or LOC100194166 [GRMZM2G159353] or LOC100194166 [GRMZM2G159353] or LOC100194166 [GRMZM2G159353] or LOC100194166 [GRMZM2G159353] or LOC100194166 [GRMZM2G159353] or LOC100194166 [GRMZM2G159353] or LOC100194166 [GRMZM2G159353] or LOC100194166 [GRMZM2G159353] or LOC100194166 [GRMZM2G159353] or LOC100194166 [GRMZM2G159353] or LOC100194166 [GRMZM2G159353] or LOC100194166 [GRMZM2G159353] or LOC100194166 [GRMZM2G159353] or LOC100194166 [GRMZM2G159353] or LOC100193331 [GRMZM2G103773] or LOC100194166 [GRMZM2G159353] or LOC100281654 [GRMZM2G140915] or LOC100194166 [GRMZM2G159353] or LOC100194166 [GRMZM2G159353] or LOC100194166 [GRMZM2G159353] or GRMZM2G058925 or LOC100280087 [GRMZM2G015542] or LOC103635008 [GRMZM2G075161] or LOC103638801 [GRMZM2G013956] or LOC103638801 [GRMZM2G013956] or LOC103632819 [GRMZM2G431288] or GRMZM2G013357 or GRMZM2G013357 or GRMZM2G013357 or GRMZM2G013357 or GRMZM2G013357 or GRMZM2G013357 or GRMZM2G013357 or GRMZM2G013357 or GRMZM2G013357 or LOC100193602 [GRMZM2G057086] or LOC100193602 [GRMZM2G057086] or LOC100272666 [GRMZM2G012391] or LOC100126887 [GRMZM2G167986] or LOC100501739 [GRMZM2G013082] or LOC103635008 [GRMZM2G075161] or LOC103635008 [GRMZM2G075161] or LOC100194166 [GRMZM2G159353] or LOC100194166 [GRMZM2G159353] or LOC100194166 [GRMZM2G159353] or LOC100194166 [GRMZM2G159353] or GRMZM2G013357 or LOC100193331 [GRMZM2G103773] or LOC103635008 [GRMZM2G075161] or LOC100273063 [GRMZM2G070109] or GRMZM2G013357 or LOC100194166 [GRMZM2G159353] or LOC100273463 [GRMZM2G350020]) or AC205536.3_FG003 [AC205536_DOT_3_FG003] or LOC100191305 [GRMZM2G004161] or LOC103646156 [GRMZM2G078373] or AC210173.4_FG005 [AC210173_DOT_4_FG005] or LOC100384722 [GRMZM2G143235] or LOC100193331 [GRMZM2G103773] or GRMZM2G012966

Genes: LOC103630362, GRMZM2G060659, LOC103654087, LOC606449, AC155376.2_FG, LOC100282199, LOC103649956, GRMZM2G119241, LOC100283562, LOC100191791, GRMZM2G042269, LOC542745, GRMZM2G377609, LOC100382426, LOC100193894, LOC542363, LOC100383565, GRMZM2G379044, LOC100272357, LOC100191565, LOC100191523, LOC110599587, LOC100191513, LOC100273293, AC205502.4_FG003, LOC100283840, ACG46729, LOC103654297, LOC103646265, LOC100501810, AC209987.4_FG002, LOC103635008, LOC100194166, LOC103636404, LOC100384722, LOC100193331, LOC100281654, GRMZM2G058925, LOC100280087, LOC103638801, LOC103632819, GRMZM2G013357, LOC100193602, LOC100272666, LOC100126887, LOC100501739, LOC100273063, LOC100273463, AC205536.3_FG003, LOC100191305, LOC103646156, AC210173.4_FG005, GRMZM2G012966, LOC103632256, GRMZM2G057329, LOC100285758, LOC100282031, LOC100281228, GRMZM2G118687, LOC100381373, LOC100282887, LOC103629299, LOC100286056, LOC100283115, GRMZM2G094100, LOC100216940, LOC100283417, LOC100285117, LOC542519, LOC100383555, LOC100281841, LOC100284136, LOC103641695, GRMZM2G357667, LOC100127010, LOC103650090, LOC100280338, LOC103651634, LOC103627780, LOC100282615, GRMZM2G068378, LOC100282635, LOC103627568, LOC100382408, LOC100192061, LOC100384825, LOC100192477, LOC100193858, LOC100278369

Subsystem: Flavonoid biosynthesis